N-(Carboxymethyl)-D-alanine
KEGG compound C03790
Also called: Strombine

Properties:
  Formula: C5H9NO4
  Exact mass: 147.0532
  Mol weight: 147.13

Reactions:
  N-(Carboxymethyl)-D-alanine + NAD+ + H2O <=> Glycine + Pyruvate + NADH + H+ (R00368, EC 1.5.1.22)

Cross-references:
  PubChem: 6539
  ChEBI: 16439
  NIKKAJI: J1.253.696H
